# folic acid
Type: small molecule
Organism: Homo sapiens
Identifier: CHEBI:27470

Targets:
- folic acid (small molecule) up-regulates the quantity of dihydrofolate(2-) (small molecule) as its precursor. PMID 19706381